EC 1.1.1.422: pseudoephedrine dehydrogenase (BRENDA)
Synonyms: PseDH

Shanati, T.; Lockie, C.; Beloti, L.; Grogan, G.; Ansorge-Schumacher, M.B. Two enantiocomplementary ephedrine dehydrogenases from Arthrobacter sp. TS-15 with broad substrate specificity (2019), ACS Catal., 9, 6202-6211 .
Organisms: Arthrobacter sp., Arthrobacter sp. TS-15
Protein: A0A545BBS8 [Arthrobacter sp.]; A0A545BBS8 (A0A545BBS8: DSM 32400, isolated from soil) [Arthrobacter sp. TS-15]
Natural substrates and products: (+)-(1S,2S)-pseudoephedrine + NAD+ -> (S)-2-(methylamino)-1-phenylpropan-1-one + NADH + H+ [Arthrobacter sp. TS-15]; (1S,2S)-(+)-pseudoephedrine + NAD+ -> (S)-2-(methylamino)-1-phenylpropan-1-one + NADH + H+ [Arthrobacter sp. TS-15]; (S,R)-(+)-ephedrine + NAD+ -> (R)-2-methylimino-1-phenylpropan-1-ol + NADH + H+ [Arthrobacter sp. TS-15]; 1-phenylpropan-1,2-dione + NADH + H+ <=> (S)-phenylacetylcarbinol + NAD+ [Arthrobacter sp. TS-15]
Substrates and products: (+)-(1S,2S)-pseudoephedrine + NAD+ -> (S)-2-methylamino-1-phenylpropan-1-one + NADH + H+ [Arthrobacter sp.]; (+)-(1S,2S)-pseudoephedrine + NAD+ -> (S)-2-(methylamino)-1-phenylpropan-1-one + NADH + H+ (the enzyme acts on a broad range of different aryl-alkyl ketones, such as haloketones, ketoamines, diketones, and ketoesters. It accepts various types of aryl groups including phenyl-, pyridyl-, thienyl-, and furyl-rings, but the presence of an aromatic ring is essential for the activity. In addition, the presence of a functional group on the alkyl chain, such as an amine, a halogen, or a ketone, is also crucial. The enzyme exhibits a strict anti-Prelog enantioselectivity. When acting on diketones, it catalyses the reduction of only the keto group closest to the ring, with no further reduction to the diol. (+)-(1S,2S)-pseudoephedrine i.e. (1S,2S)-2-(methylamino)-1-phenylpropan-1-ol. (S)-2-(methylamino)-1-phenylpropan-1-one i.e. (S)-methcathinone) [Arthrobacter sp. TS-15]; (4-chlorophenyl)-2-pyridinylmethanone + NAD+ -> (R)-(4-chlorophenyl)(pyridin-2-yl) methanol + NADH + H+ (specifc activity: 0.2 U/mg. Product: 60% (R) enantiomeric excess) [Arthrobacter sp. TS-15]; 1,2-indandione + NAD+ -> ? + NADH + H+ (specifc activity: 9.52 U/mg) [Arthrobacter sp. TS-15]; 1,2-indandione + NADH + H+ <=> ? (low activity) [Arthrobacter sp. TS-15]; 1,2-indanedione + NADH + H+ -> ? + NAD+ (5.9% of the activity as compared to methyl benzoylformate) [Arthrobacter sp.]; 1,2-naphthoquinone + NAD+ -> ? + NADH + H+ (specifc activity: 21.96 U/mg) [Arthrobacter sp. TS-15]; 1,2-naphthoquinone + NADH + H+ -> ? + NAD+ (13.7% of the activity as compared to methyl benzoylformate) [Arthrobacter sp.]; 1,2-naphthoquinone + NADH + H+ <=> ? (low activity) [Arthrobacter sp. TS-15]; 1-phenyl-1,2-propanedione + NAD+ -> (S)-phenylacetylcarbinol + NADH + H+ (specifc activity: 55.47 U/mg. Product: 99% (S) enantiomeric excess) [Arthrobacter sp. TS-15]; 1-phenyl-1,2-propanedione + NADH + H+ -> (S)-phenylacetylcarbinol + NAD+ (34.6% of the activity as compared to methyl benzoylformate. (S)-Phenylacetylcarbinol is formed with more than 99% yield and more than 99% enantiomeric excess) [Arthrobacter sp.]; 2,2'-dichlorobenzil + NAD+ -> (2S)-1,2--bis(2-chlorophenyl)-2-hydroxyethan-1-one + NADH + H+ (specifc activity: 10.08 U/mg. Product: 97% (S) enantiomeric excess) [Arthrobacter sp. TS-15]; 2,2'-dichlorobenzil + NADH + H+ -> ? + NAD+ (6.2% of the activity as compared to methyl benzoylformate) [Arthrobacter sp.]; 2,2'-dichlorobenzil + NADH + H+ <=> ? (low activity) [Arthrobacter sp. TS-15]; 2,2'-furil + NAD+ -> (2S)-1,2-di(furan-2-yl)-2-hydroxyethan-1-one + NADH + H+ (specifc activity: 0.66 U/mg. Product: 99% (S) enantiomeric excess) [Arthrobacter sp. TS-15]; 2,2'-thenil + NAD+ -> (2S)-2-hydroxy-1,2-di(thiophen-2-yl)ethan-1-one + NADH + H+ (specifc activity: 0.58 U/mg. Product: 99% (S) enantiomeric excess) [Arthrobacter sp. TS-15]; 2-aminoacetophenone + NAD+ -> (1S)-2-amino-1-phenylethan-1-ol + NADH + H+ (specifc activity: 9.49 U/mg. Product: 99% (S) enantiomeric excess) [Arthrobacter sp. TS-15]; 2-aminoacetophenone + NADH + H+ -> ? + NAD+ (5.9% of the activity as compared to methyl benzoylformate. The (S)-enantiomer is formed with 99% enantiomeric excess) [Arthrobacter sp.]; 2-aminoacetophenone + NADH + H+ <=> ? (low activity) [Arthrobacter sp. TS-15]; 2-bromo-1-(3-chlorophenyl)-1-propanone + NAD+ -> (R,S)-2-bromo-1-(3-chlorophenyl)propan-1-ol + NADH + H+ (specifc activity: 12.58 U/mg) [Arthrobacter sp. TS-15]; 2-bromo-1-(3-chlorophenyl)-1-propanone + NADH + H+ -> ? + NAD+ (7.8% of the activity as compared to methyl benzoylformate) [Arthrobacter sp.]; 2-bromo-1-(3-chlorophenyl)-1-propanone + NADH + H+ <=> ? [Arthrobacter sp. TS-15]; 2-bromoacetophenone + NAD+ -> (1S)-2-bromo-1-phenylethan-1-ol + NADH + H+ (specifc activity: 3.75 U/mg. Product: 37% (S) enantiomeric excess) [Arthrobacter sp. TS-15]; 2-bromoacetophenone + NADH + H+ -> ? + NAD+ (2.3% of the activity as compared to methyl benzoylformate. The (S)-enantiomer is formed with 37% enantiomeric excess) [Arthrobacter sp.]
Substrates and products: 2-chloro-1-phenyl-1-propane + NAD+ -> (R,S)-2-chloro-1-phenylpropan-1-ol + NADH + H+ (specifc activity: 5.41 U/mg) [Arthrobacter sp. TS-15]; 2-chloro-1-phenyl-1-propanone + NADH + H+ -> ? + NAD+ (3.3% of the activity as compared to methyl benzoylformate) [Arthrobacter sp.]; 4,4'-difluorobenzil + NAD+ -> (2S)-1,2-bis(4fluorophenyl)-2-hydroxyethan-1-one + NADH + H+ (specifc activity: 1.5 U/mg. Product: 99% (S) enantiomeric excess) [Arthrobacter sp. TS-15]; 4,4'-dimethylbenzil + NAD+ -> (2S)-2-hydroxy-1,2-bis(4-methylphenyl)ethan-1-one + NADH + H+ (specifc activity: 2.93 U/mg. Product: 99% (S) enantiomeric excess) [Arthrobacter sp. TS-15]; 4-chlorobenzil + NAD+ -> ? + NADH + H+ (specifc activity: 5.26 U/mg) [Arthrobacter sp. TS-15]; 4-chlorobenzil + NADH + H+ -> ? + NAD+ (3.2% of the activity as compared to methyl benzoylformate) [Arthrobacter sp.]; benzil + NAD+ -> (2S)-2-hydroxy-1,2-diphenylethan-1-one + NADH + H+ (specifc activity: 2.4 U/mg. Product: 99% (S) enantiomeric excess) [Arthrobacter sp. TS-15]; benzil + NADH + H+ -> ? + NAD+ (1.4% of the activity as compared to methyl benzoylformate) [Arthrobacter sp.]; ethyl 2-chlorobenzoylacetate + NAD+ -> ethyl (R,S)-2-chloro-3-hydroxy-3-phenylpropanoate + NADH + H+ (specifc activity: 16.13 U/mg) [Arthrobacter sp. TS-15]; ethyl 2-chlorobenzoylacetate + NADH + H+ -> ? + NAD+ (10% of the activity as compared to methyl benzoylformate) [Arthrobacter sp.]; ethyl 2-chlorobenzoylacetate + NADH + H+ <=> ? (low activity) [Arthrobacter sp. TS-15]; isatin + NAD+ -> ? + NADH + H+ (specifc activity: 66.99 U/mg. Product: 89% (S) enantiomeric excess) [Arthrobacter sp. TS-15]; isatin + NADH + H+ -> ? + NAD+ (41.8% of the activity as compared to methyl benzoylformate. The (S)-enantiomer is formed with 89% enantiomeric excess) [Arthrobacter sp.]; isatin + NADH + H+ <=> ? (high activity) [Arthrobacter sp. TS-15]; methyl benzoylformate + NAD+ -> methyl (2S)-hydroxy(phenyl)acetate + NADH + H+ (specifc activity: 160.12 U/mg. Product: 99% (S) enantiomeric excess) [Arthrobacter sp. TS-15]; methyl benzoylformate + NADH + H+ -> ? + NAD+ (substrate with highest activity. The (S)-enantiomer is formed with 99% enantiomeric excess) [Arthrobacter sp.]; methyl benzoylformate + NADH + H+ <=> ? (high activity) [Arthrobacter sp. TS-15]; no activity with: acetophenone,2-thenoylacetonitrile, 2-chloroacetophenone, 3-chloropropiophenone, 1-phensyl-1,3-butanedione, 1-phenyl-1-propanone [Arthrobacter sp.]; enzyme PseDH is specific for the enantioselective oxidation of (S,S)-(+)-pseudoephedrine and (S,R)-(+)-ephedrine. Anti-prelog stereospecific PseDH catalyzes the regio- and enantiospecific reduction of 1-phenyl-1,2-propanedione to (R)-phenylacetylcarbinol with full conversion and enantiomeric excess of over 99%. In addition, the enzyme performs the reduction of a wide range of aryl-aliphatic carbonyl compounds, including ketoamines, ketoesters, and haloketones, to the corresponding enantiopure alcohols. The enzyme performs the reduction of aromatic ketones with a strict regioselectivity for the first carbonyl function on the alpha-position close to the aromatic ring. Substrate specificity and stereochemistry, overview. No activity with 2-thenoylacetonitrile, 2-chloroacetophenone, 3-chloropropiophenone, 1-phenyl-1-propanone, acetophenone, and 1-phenyl-1,3-butanedione. Poor activity with 4,4'-dimethylbenzil, 4-(chlorophenyl)-2-pyridinylmethanone, phenyl-2-pyridinylmethanone, 4-chlorobenzil, 2-chloro-1-phenyl-1-propanone, phenylglyoxal, 2-bromoacetophenone, benzil, 2,2'-thenil, 2,2'-furil, and 4,4'-difluorobenzil [Arthrobacter sp. TS-15]; phenyl-2-pyridinylmethanone + NAD+ -> (S)-phenyl(pyridin-1-yl)methynol + NADH + H+ (specifc activity: 0.04 U/mg. Product: 5% (S) enantiomeric excess) [Arthrobacter sp. TS-15]; phenylglyoxal + NAD+ -> (R,S)-hydroxy(phenyl)acetaldehyde + NADH + H+ (specifc activity: 5.51 U/mg) [Arthrobacter sp. TS-15]; phenylglyoxal + NADH + H+ -> ? + NAD+ (3.4% of the activity as compared to methyl benzoylformate) [Arthrobacter sp.]
Cofactors: NAD+ [Arthrobacter sp. TS-15]; NAD+ (the enzyme displays no apparent activity with NADP(H) and full catalytic activity with NAD(H). A model of the active site in complex with NAD+ and 1-phenyl-1,2-propanedione suggests key roles for S143 and W152 in recognition of the substrate and positioning for the reduction reaction) [Arthrobacter sp.]; NAD+ (no apparent activity with NADP(H)+ and full catalytic activity with NAD(H). The preference for NADH makes the utilization of the enzyme an attractive for industrial applications, since NADH is more stable and less expensive than NADPH under operational reaction conditions) [Arthrobacter sp. TS-15]; NADH [Arthrobacter sp. TS-15]; NADH (the enzyme displays no apparent activity with NADP(H) and full catalytic activity with NAD(H)) [Arthrobacter sp.]; NADH (no apparent activity with NADP(H)+ and full catalytic activity with NAD(H). The preference for NADH makes the utilization of the enzyme an attractive for industrial applications, since NADH is more stable and less expensive than NADPH under operational reaction conditions) [Arthrobacter sp. TS-15]
Inhibitors (-): 2-aminoacetophenone [Arthrobacter sp.]; 2-aminoacetophenone (slight substrate inhibition) [Arthrobacter sp. TS-15]
Ki: 23.05 mM for 2-aminoacetophenone (pH 7.5, 25°C) [Arthrobacter sp., Arthrobacter sp. TS-15]
KM: 0.05 mM for 1,2-naphthoquinone (pH 7.5, 25°C) [Arthrobacter sp., Arthrobacter sp. TS-15]; 0.05 mM for 4-chlorobenzil (pH 7.5, 25°C) [Arthrobacter sp., Arthrobacter sp. TS-15]; 0.14 mM for 2-aminoacetophenone (pH 7.5, 25°C) [Arthrobacter sp., Arthrobacter sp. TS-15]; 0.81 mM for isatin (pH 7.5, 25°C) [Arthrobacter sp., Arthrobacter sp. TS-15]; 0.93 mM for 1,2-indanedione (pH 7.5, 25°C) [Arthrobacter sp.]; 0.93 mM for 1,2-indandione (pH 7.5, 25°C) [Arthrobacter sp. TS-15]; 3.12 mM for 1-phenyl-1,2-propanedione (pH 7.5, 25°C) [Arthrobacter sp., Arthrobacter sp. TS-15]; 3.12 mM for 1-phenylpropan-1,2-dione (pH 7.5, 25°C) [Arthrobacter sp. TS-15]; 3.94 mM for ethyl 2-chlorobenzoylacetate (pH 7.5, 25°C) [Arthrobacter sp., Arthrobacter sp. TS-15]; 7.01 mM for methyl benzoylformate (pH 7.5, 25°C) [Arthrobacter sp., Arthrobacter sp. TS-15]; 8.74 mM for 2-chloro-1-phenyl-1-propanone (pH 7.5, 25°C) [Arthrobacter sp.]; 8.74 mM for 2-chloro-1-phenyl-1-propane (pH 7.5, 25°C) [Arthrobacter sp. TS-15]; 12.71 mM for 2-bromo-1-(3-chlorophenyl)-1-propanone (pH 7.5, 25°C) [Arthrobacter sp., Arthrobacter sp. TS-15]
kcat: 3.75 s-1 for 4-chlorobenzil (pH 7.5, 25°C) [Arthrobacter sp., Arthrobacter sp. TS-15]; 3.8 s-1 for 2-chloro-1-phenyl-1-propanone (pH 7.5, 25°C) [Arthrobacter sp.]; 3.8 s-1 for 2-chloro-1-phenyl-1-propane (pH 7.5, 25°C) [Arthrobacter sp. TS-15]; 5.44 s-1 for 2-aminoacetophenone (pH 7.5, 25°C) [Arthrobacter sp., Arthrobacter sp. TS-15]; 6.55 s-1 for 1,2-indanedione (pH 7.5, 25°C) [Arthrobacter sp.]; 6.55 s-1 for 1,2-indandione (pH 7.5, 25°C) [Arthrobacter sp. TS-15]; 9.52 s-1 for 2-bromo-1-(3-chlorophenyl)-1-propanone (pH 7.5, 25°C) [Arthrobacter sp., Arthrobacter sp. TS-15]; 9.89 s-1 for ethyl 2-chlorobenzoylacetate (pH 7.5, 25°C) [Arthrobacter sp., Arthrobacter sp. TS-15]; 12.76 s-1 for 1,2-naphthoquinone (pH 7.5, 25°C) [Arthrobacter sp., Arthrobacter sp. TS-15]; 34.24 s-1 for 1-phenyl-1,2-propanedione (pH 7.5, 25°C) [Arthrobacter sp., Arthrobacter sp. TS-15]; 34.24 s-1 for 1-phenylpropan-1,2-dione (pH 7.5, 25°C) [Arthrobacter sp. TS-15]; 43.95 s-1 for isatin (pH 7.5, 25°C) [Arthrobacter sp., Arthrobacter sp. TS-15]; 109.18 s-1 for methyl benzoylformate (pH 7.5, 25°C) [Arthrobacter sp., Arthrobacter sp. TS-15]
Specific activity: 0.04 µmol/min/mg (substrate: phenyl-2-pyridinylmethanone, pH 7.5, 25°C) [Arthrobacter sp. TS-15]; 0.2 µmol/min/mg (substrate: (4-chlorophenyl)-2-pyridinylmethanone, pH 7.5, 25°C) [Arthrobacter sp. TS-15]; 0.58 µmol/min/mg (substrate: 2,2'-thenil, pH 7.5, 25°C) [Arthrobacter sp. TS-15]; 0.66 µmol/min/mg (substrate: 2,2'-furil, pH 7.5, 25°C) [Arthrobacter sp. TS-15]; 1.5 µmol/min/mg (substrate: 4,4'-difluorobenzil, pH 7.5, 25°C) [Arthrobacter sp. TS-15]; 2.4 µmol/min/mg (substrate: benzil, pH 7.5, 25°C) [Arthrobacter sp. TS-15]; 2.93 µmol/min/mg (substrate: 4,4'-dimethylbenzil, pH 7.5, 25°C) [Arthrobacter sp. TS-15]; 3.75 µmol/min/mg (substrate: 2-bromoacetophenone, pH 7.5, 25°C) [Arthrobacter sp. TS-15]; 5.26 µmol/min/mg (substrate: 4-chlorobenzil, pH 7.5, 25°C) [Arthrobacter sp. TS-15]; 5.41 µmol/min/mg (substrate: 2-chloro-1-phenyl-1-propane, pH 7.5, 25°C) [Arthrobacter sp. TS-15]; 5.51 µmol/min/mg (substrate: phenylglyoxal, pH 7.5, 25°C) [Arthrobacter sp. TS-15]; 9.49 µmol/min/mg (substrate: 2-aminoacetophenone, pH 7.5, 25°C) [Arthrobacter sp. TS-15]; 9.52 µmol/min/mg (substrate: 1,2-indandione, pH 7.5, 25°C) [Arthrobacter sp. TS-15]; 10.08 µmol/min/mg (substrate: 2,2'-dichlorobenzil, pH 7.5, 25°C) [Arthrobacter sp. TS-15]; 12.58 µmol/min/mg (substrate: 2-bromo-1-(3-chlorophenyl)-1-propanone, pH 7.5, 25°C) [Arthrobacter sp. TS-15]; 16.13 µmol/min/mg (substrate: ethyl 2-chlorobenzoylacetate, pH 7.5, 25°C) [Arthrobacter sp. TS-15]; 21.96 µmol/min/mg (substrate: 1,2-naphthoquinone, pH 7.5, 25°C) [Arthrobacter sp. TS-15]; 55.47 µmol/min/mg (substrate: 1-phenyl-1,2-propanedione, pH 7.5, 25°C) [Arthrobacter sp. TS-15]; 64.02 µmol/min/mg (1-phenylpropan-1,2-dione, pH 10.0, 25°C) [Arthrobacter sp. TS-15]; 66.99 µmol/min/mg (substrate: isatin, pH 7.5, 25°C) [Arthrobacter sp. TS-15]; 160.12 µmol/min/mg (substrate: methyl benzoylformate, pH 7.5, 25°C) [Arthrobacter sp. TS-15]
Function: evolution (ephedrine dehydrogenase (EDH) from Arthrobacter sp. TS-15 is an NADH-dependent member of the oxidoreductase superfamily of short-chain dehydrogenases/reductases (SDRs)) [Arthrobacter sp. TS-15]; a model of the active site in complex with NAD+ and 1-phenyl-1,2-propanedione suggests key roles for S143 and W152 in recognition of the substrate and positioning for the reduction reaction. The typical catalytic tetrad of the superfamily SDR consisting of N113, S141, Y155, and K159 residues. K159 interacts with the nicotinamide ribose of the cofactor and decreases the pKa of the -OH group of Y155 initiating the hydrogen transfer. Y155 acts as catalytic base, and S141 stabilizes the substrate. N113 interacts with K159 via a water molecule to create a network of hydrogen bonds between cofactor, catalytic side chains, and water molecules [Arthrobacter sp. TS-15]
Subunits: dimer (2 * 33000, SDS-PAGE, the smallest oligomeric state seemed to be a dimer, the predominant oligomeric states are the tetramer and octamer) [Arthrobacter sp.]; dimer (2 * 33000, smallest active oligomer is a dimer, the largest oligomeric state is a dodecamer, SDS-PAGE) [Arthrobacter sp. TS-15]; octamer (8 * 33000, SDS-PAGE, the smallest oligomeric state seemed to be a dimer, the predominant oligomeric states are the tetramer and octamer) [Arthrobacter sp.]; tetramer [Arthrobacter sp. TS-15]; tetramer (4 * 33000, SDS-PAGE, the smallest oligomeric state seemed to be a dimer, the predominant oligomeric states are the tetramer and octamer) [Arthrobacter sp.]
Molecular weight: 28170 Da (calculated from sequence) [Arthrobacter sp., Arthrobacter sp. TS-15]; 33000 Da (SDS-PAGE) [Arthrobacter sp.]
pH optimum: 6.5 [Arthrobacter sp. TS-15]; 6.5 (reduction activity) [Arthrobacter sp. TS-15]; 6.5 (substrate: 1-phenyl-1,2-propanedione) [Arthrobacter sp.]; 10 (oxidation activity) [Arthrobacter sp. TS-15]
Temperature optimum: 35 °C [Arthrobacter sp. TS-15]; 35 °C (substrate: 1-phenyl-1,2-propanedione) [Arthrobacter sp.]; 35 °C (reduction of 1-phenyl-1,2-propanedione) [Arthrobacter sp. TS-15]
Temperature range: 10-45 °C (activity range, profile overview) [Arthrobacter sp. TS-15]; 15-40 °C (15°C: about 40% of maximal activity, 40°C: about 65% of maximal activity) [Arthrobacter sp. TS-15]; 20-40 °C (20°C: about 50% of maximal activity, 40°C: about 70% of maximal activity, substrate: 1-phenyl-1,2-propanedione) [Arthrobacter sp.]
pH stability: 6-8 (highest stability (t1/2: 113-193 h)) [Arthrobacter sp.]; 6-8 (highest stability, t1/2: 113-193 h. Outside this pH range, the stability of the enzyme dropps rapidly to under 10 h) [Arthrobacter sp. TS-15]; 6-8 (half-life over 100 h within this range, profile overview) [Arthrobacter sp. TS-15]
Thermal stability: 15 °C (half-life: 379.4 h) [Arthrobacter sp., Arthrobacter sp. TS-15]; 15-25 °C (PseDH exhibits a reasonable stability in the range of 15 to 25°C with half-lives of 379.4 and 279.7 h, respectively) [Arthrobacter sp. TS-15]; 25 °C (half-life: 279.7 h) [Arthrobacter sp.]; 25 °C (half-life: 279.9 h) [Arthrobacter sp. TS-15]; 40 °C (half-life: 0.78 h) [Arthrobacter sp., Arthrobacter sp. TS-15]; 40 °C (rapid enzyme PseDH deactivation was observed at 40°C (t1/2 of 0.78 h)) [Arthrobacter sp. TS-15]
Crystal structure: hanging-drop vapor diffusion method, the crystal structure of the enzyme-NAD+ complex, refined to a resolution of 1.83 A, reveales a tetrameric structure, which is confirmed by solution studies [Arthrobacter sp.]; purified enzyme as unliganded tetramer or as monomer in complex with NAD+, X-ray diffraction structure determination and analysis at 1.83 A resolution, molecular replacement with a monomer of a gluconate 5-dehydrogenase from Thermotoga maritima (PDB ID 1VL8) used as the model [Arthrobacter sp. TS-15]; the crystal structure of the enzyme-NAD+ complex, refined to a resolution of 1.83 A, reveales a tetrameric structure, which is confirmed by solution studies [Arthrobacter sp. TS-15]
Cloning: expression in Escherichia coli T7 shuffle (DE3) [Arthrobacter sp. TS-15]; overexpressed in Escherichia coli T7 Shuffle (DE3) after insertion into plasmid pET19b [Arthrobacter sp.]
Application: industry (the wide substrate spectrum of these dehydrogenases, combined with their regio- and enantioselectivity, suggests a high potential for the industrial production of valuable chiral compounds) [Arthrobacter sp.]; synthesis (the wide substrate spectrum of these dehydrogenases, combined with their regio- and enantioselectivity, suggests a high potential for the industrial production of valuable chiral compounds) [Arthrobacter sp.]; synthesis (the enzyme catalyzes the oxidation of an isomers of ephedrine and the regio- and enantioselective reduction of sterically demanding substrate 1-phenyl-1,2-propanedione to give (S)-phenylacetylcarbinol. (S)-phenylacetylcarbinol can serve as a precursor in the synthesis of many pharmaceuticals, such as (+)-(S,S)-pseudoephedrine) [Arthrobacter sp. TS-15]; synthesis (the wide substrate spectrum of the dehydrogenase, combined with its regio- and enantioselectivity, suggests a high potential for the industrial production of valuable chiral compounds) [Arthrobacter sp. TS-15]
Names used: PseDH [Arthrobacter sp., Arthrobacter sp. TS-15]

Shanati, T.; Ansorge-Schumacher, M.B. Biodegradation of ephedrine isomers by Arthrobacter sp. strain TS-15 discovery of novel ephedrine and pseudoephedrine dehydrogenases (2020), Appl. Environ. Microbiol., 86, e02487-19 .
Organisms: Arthrobacter sp. TS-15
Protein: A0A545BBS8 (A0A545BBS8: DSM 32400, isolated from soil)
Natural substrates and products: (+)-(1S,2S)-pseudoephedrine + NAD+ -> (S)-2-(methylamino)-1-phenylpropan-1-one + NADH + H+; (S,R)-(+)-ephedrine + NAD+ -> (R)-2-methylimino-1-phenylpropan-1-ol + NADH + H+; (S,S)-(+)-pseudoephedrine + NAD+ -> (S)-2-(methylamino)-1-phenylpropan-1-one + NADH + H+; 1-phenylpropan-1,2-dione + NAD+ -> phenylacetylcarbinol + NADH + H+; 1-phenylpropan-1,2-dione + NAD+ -> phenylacetylcarbinol + NADH + H+ (PseDH overcomes the stability of the conjugated molecule PPD by reducing it to alpha-hydroxyketone (S)-PAC. Phenylacetylcarbinol (PAC) cannot be oxidized by these dehydrogenases and possibly undergoes a cleavage reaction to yield benzaldehyde and acetaldehyde); PseDH is strictly stereospecific for the other diastereomers, (S,S)-(+)-pseudoephedrine and (S,R)-(+)-ephedrine. Conversion of all ephedrine isomers required the addition of NAD+ as an oxidant. Without a surplus oxidant or in the presence of NADP+, cell lysates do not significantly convert (pseudo)ephedrine
Substrates and products: (+)-(1S,2S)-pseudoephedrine + NAD+ -> (S)-2-(methylamino)-1-phenylpropan-1-one + NADH + H+ (the enzyme is strictly stereospecific for the diastereomers (S,S)-(+)-pseudoephedrine and (S,R)-(+)-ephedrine); (S,R)-(+)-ephedrine + NAD+ -> ? + NADH + H+ (the enzyme is strictly stereospecific for the diastereomers (S,S)-(+)-pseudoephedrine and (S,R)-(+)-ephedrine); no activity on (S,N)-(+)-(pseudo)ephedrine or (R,N)-(-)-(pseudo)ephedrine; pseudoephedrine dehydrogenase (PseDH) selectively converts (S,S)-(+)-pseudoephedrine and (S,R)-(+)-ephedrine to (S)- and (R)-methcathinone, respectively
Cofactors: no activity with NADP+; NAD+; NAD+ (the enzyme is strictly NAD+-dependent)
KM: 0.26 mM for (+)-(1S,2S)-pseudoephedrine (pH 7.8, 25°C); 0.263 mM for (S,S)-(+)-pseudoephedrine (pH 7.8, 25°C); 0.33 mM for (S,R)-(+)-ephedrine (pH 7.8, 25°C); 3.4 mM for NAD+ (pH 7.8, 25°C)
kcat: 1.45 s-1 for (S,R)-(+)-ephedrine (pH 7.8, 25°C); 3.77 s-1 for (+)-(1S,2S)-pseudoephedrine (pH 7.8, 25°C); 3.77 s-1 for (S,S)-(+)-pseudoephedrine (pH 7.8, 25°C); 9.22 s-1 for NAD+ (pH 7.8, 25°C)
kcat/KM: 2.71 mM-1 s-1 for NAD+ (pH 7.8, 25°C); 4.39 mM-1 s-1 for (S,R)-(+)-ephedrine (pH 7.8, 25°C); 14.34 mM-1 s-1 for (S,S)-(+)-pseudoephedrine (pH 7.8, 25°C)
Specific activity: 4.7 µmol/min/mg (substrate: (+)-(1S,2S)-pseudoephedrine, pH 7.8, 25°C); 4.7 µmol/min/mg (purified native enzyme, substrate (-)-ephedrine, pH 7.8, 25°C)
Function: evolution (the enzyme belongs to the superfamily of short-chain dehydrogenases); metabolism (the enzyme is involved in the ephedrine metabolism, overview); physiological function (Arthrobacter sp. TS-15 is capable of metabolizing all isomers of ephedrine as a sole source of carbon and energy. Enantioselective oxidation of (-)-(R,N)-(pseudo)ephedrine and (+)-(S,N)-(pseudo)ephedrine catalyzed by PseDH and EDH, respectively, overview)
Expression: up-regulated ((S,S)-(+)-pseudoephedrine induces the enzyme)
Source tissue: the Gram-positive soil bacterium Arthrobacter sp. strain TS-15 (DSM 32400) is capable of metabolizing all isomers of ephedrine as a sole source of carbon and energy. (S,S)-(+)-pseudoephedrine is consumed within the shortest time period (half-life of approx. 6.3 h) and is accompanied by the fastest culture growth (generation time of approximately 4.4 h)
Molecular weight: 30000 Da
pH optimum: 7.8 (assay at)
Temperature optimum: 25 °C (assay at)
Cloning: expression in Escherichia coli; recombinant expression of His-tagged enzyme in Escherichia coli strain T7 SHuffle(DE3)
Purification: recombinant His-tagged enzyme from Escherichia coli strain T7 SHuffle(DE3) by nickel affinity chromatography
Application: both (R,S)-(-)-ephedrine and (S,S)-(+)-pseudoephedrine are constituents of various over-the-counter (OTC) drugs and are also used as decongestants and stimulants. Arthrobacter sp. TS-15 and its isolated ephedrine-oxidizing enzymes have potential for use in decontamination and synthetic applications
Names used: PseDH